a (3R,12S)-3-hydroxy-12-methyltetradecanoyl-[acp] (cpd48465) in ModelSEED biochemistry

formula C29H54N3O10PR2S, charge 0; SMILES *[NH2+][C@@H](COP(=O)([O-])OCC(C)(C)[C@@H](O)C(=O)NCCC(=O)NCCSC(=O)C[C@H](O)CCCCCCCC[C@@H](C)CC)C(*)=O

Synonyms: a (3R,12S)-3-hydroxy-12-methyltetradecanoyl-[acyl-carrier protein]

MetaCyc 3-Hydroxy-12-Methyltetradecanoyl-ACPs

Consumed in:
- a (3R,12S)-3-hydroxy-12-methyltetradecanoyl-[acp] <=> H2O + a (2E,12S)-12-methyltetradec-2-enoyl-[acp] (rxn57516)
- NADP + a (3R,12S)-3-hydroxy-12-methyltetradecanoyl-[acp] <=> NADPH + H+ + a (12S)-12-methyl-3-oxotetradecanoyl-[acp] (rxn58132)